RHEA:16517: (R)-aminopropanol dehydrogenase

Enzyme classification: EC 1.1.1.75, (R)-aminopropanol dehydrogenase
Equation: (R)-1-aminopropan-2-ol + NAD(+) = aminoacetone + NADH + H(+)
Left side:
- (R)-1-aminopropan-2-ol [(2R)-2-hydroxypropylammonium]: CHEBI:42677; formula C3H10NO, charge 1; SMILES C[C@@H](O)C[NH3+]
- NAD(+) [NAD(1−)]: CHEBI:57540; formula C21H26N7O14P2, charge -1; SMILES NC(=O)c1ccc[n+]([C@@H]2O[C@H](COP(=O)([O-])OP(=O)([O-])OC[C@H]3O[C@@H](n4cnc5c(N)ncnc54)[C@H](O)[C@@H]3O)[C@@H](O)[C@H]2O)c1
Right side:
- aminoacetone [ammonioacetone]: CHEBI:58320; formula C3H8NO, charge 1; SMILES CC(=O)C[NH3+]
- NADH [NADH(2−)]: CHEBI:57945; formula C21H27N7O14P2, charge -2; SMILES NC(=O)C1=CN([C@@H]2O[C@H](COP(=O)([O-])OP(=O)([O-])OC[C@H]3O[C@@H](n4cnc5c(N)ncnc54)[C@H](O)[C@@H]3O)[C@@H](O)[C@H]2O)C=CC1
- H(+) [hydron]: CHEBI:15378; formula H, charge 1; SMILES [H+]
Reaction SMILES (left to right): C[C@@H](O)C[NH3+].NC(=O)C1=CC=C[N+]([C@@H]2O[C@H](COP(=O)([O-])OP(=O)([O-])OC[C@H]3O[C@@H](N4C=NC5=C4N=CN=C5N)[C@H](O)[C@@H]3O)[C@@H](O)[C@H]2O)=C1>>CC(=O)C[NH3+].NC(=O)C1=CN([C@@H]2O[C@H](COP(=O)([O-])OP(=O)([O-])OC[C@H]3O[C@@H](N4C=NC5=C4N=CN=C5N)[C@H](O)[C@@H]3O)[C@@H](O)[C@H]2O)C=CC1.[H+]
Status: approved, chemically balanced.
Gene Ontology function: GO:0019147 (R)-aminopropanol dehydrogenase activity
Cross-references: EcoCyc AMINOPROPDEHYDROG-RXN; MetaCyc AMINOPROPDEHYDROG-RXN; KEGG R03759

Enzymes curated in Swiss-Prot (1 proteins, 1 organisms):
- Escherichia coli (strain K12): gldA, Glycerol dehydrogenase (P0A9S5; experimental; PMID:3920199, PMID:4385233, PMID:6365902)

Literature: PMID:5329339, PMID:5340733, PMID:4385233
